EC 2.4.1.212: hyaluronan synthase (BRENDA) (part 1 of 5)
Reaction: UDP-alpha-D-glucuronate + N-acetyl-beta-D-glucosaminyl-(1->4)-beta-D-glucuronosyl-(1->3)-[nascent hyaluronan] = UDP + beta-D-glucuronosyl-(1->3)-N-acetyl-beta-D-glucosaminyl-(1->4)-beta-D-glucuronosyl-(1->3)-[nascent hyaluronan]
Class: Transferases > Glycosyltransferases > Hexosyltransferases
Synonyms: CHAS2, CHAS3, CPS1, DG42 protein, HA synthase, HA synthase 3, HA1, HA2, HA3, HAS, HAS-1, HAS1, Has2, Has3, HASs, HsHAS1, HuHAS1, hyaluronan synthase, hyaluronan synthase 1, hyaluronan synthase 2, hyaluronan synthase 3, hyaluronan synthase-1, hyaluronan synthase-2, hyaluronan synthases, hyaluronan synthethase, hyaluronate synthase, hyaluronate synthetase, hyaluronic acid synthase, hyaluronic acid synthetase, More, PmHAS, seHAS, XHAS1, XHAS2, XHAS3

DeAngelis, P.L.; Papaconstantinou, J.; Weigel, P.H. Molecular cloning, identification and sequence of the hyaluronan synthase gene from Group A Streptococcus pyogenes (1993), J. Biol. Chem., 268, 19181-19184.
Organisms: Streptococcus pyogenes
Natural substrates and products: UDP-N-acetyl-D-glucosamine + UDP-D-glucuronate -> [beta-N-acetyl-D-glucosaminyl(1-4)beta-D-glucuronosyl(1-3)]n + UDP
Localisation: membrane (enzyme is predicted to be an integral membrane protein)
Molecular weight: 42000 Da (SDS-PAGE)
Cloning: expression in Escherichia coli

DeAngelis, P.L.; Weigel, P.H. Immunochemical confirmation of the primary structure of streptococcal hyaluronan synthase and synthesis of high molecular weight product by the recombinant enzyme (1994), Biochemistry, 33, 9033-9039.
Organisms: Streptococcus pyogenes
Natural substrates and products: UDP-N-acetyl-D-glucosamine + UDP-D-glucuronate -> [beta-N-acetyl-D-glucosaminyl(1-4)beta-D-glucuronosyl(1-3)]n + UDP
Localisation: membrane
Molecular weight: 42000 Da (SDS-PAGE)
Cloning: expression in Escherichia coli

Spicer, A.P.; Augustine, M.L.; McDonald, J.A. Molecular cloning and characterization of a putative mouse hyaluronan synthase (1996), J. Biol. Chem., 271, 23400-23406.
Organisms: Mus musculus
Protein: Has2 (P70312)
Natural substrates and products: UDP-N-acetyl-D-glucosamine + UDP-D-glucuronate -> [beta-N-acetyl-D-glucosaminyl(1-4)beta-D-glucuronosyl(1-3)]n + UDP
Localisation: membrane
Molecular weight: 48000 Da (northern blot)

Kumari, K.; Weigel, P.H. Molecular cloning, expression, and characterization of the authentic hyaluronan synthase from group C Streptococcus equisimilis (1997), J. Biol. Chem., 272, 32539-32546.
Organisms: Streptococcus dysgalactiae subsp. equisimilis
Natural substrates and products: UDP-N-acetyl-D-glucosamine + UDP-D-glucuronate -> [beta-N-acetyl-D-glucosaminyl(1-4)beta-D-glucuronosyl(1-3)]n + UDP
Molecular weight: 42000 Da; 47780 Da (calculation from sequence)
Cloning: expression in Escherichia coli

DeAngelis, P.L.; Jing, W.; Graves, M.V.; Burbank, D.E.; Van Etten, J.L. Hyaluronan synthase of chlorella virus PBCV-1 (1997), Science, 278, 1800-1803.
Organisms: Paramecium bursaria Chlorella virus 1
Natural substrates and products: UDP-N-acetyl-D-glucosamine + UDP-D-glucuronate -> [beta-N-acetyl-D-glucosaminyl(1-4)beta-D-glucuronosyl(1-3)]n + UDP
Metals and ions: Co2+ (2% as effective as Mn2+ at similar concentrations); Mg2+ (20% as effective as Mn2+ at similar concentrations); Mn2+ (essential for activity)
pH optimum: 7.2
Cloning: expression in Escherichia coli

Itano, N.; Sawai, T.; Yoshida, M.; Lenas, P.; Yamada, Y.; Imagawa, M.; Shinomura, T.; Hamaguchi, M.; Yoshida, Y.; Ohnuki, Y.; Miyauchi, S.; Spicer, A.P.; McDonald, J.A.; Kimata, K. Three isoforms of mammalian hyaluronan synthases have distinct enzymatic properties (1999), J. Biol. Chem., 274, 25085-25092.
Organisms: Mus musculus
Natural substrates and products: UDP-N-acetyl-D-glucosamine + UDP-D-glucuronate -> [beta-N-acetyl-D-glucosaminyl(1-4)beta-D-glucuronosyl(1-3)]n + UDP
KM: values for other substrate concentrations; 0.032 mM for UDP-D-glucuronate (HAS2); 0.034 mM for UDP-D-glucuronate (HAS3); 0.073 mM for UDP-D-glucuronate (HAS1); 0.08 mM for UDP-N-acetyl-D-glucosamine (HAS3); 0.11 mM for UDP-N-acetyl-D-glucosamine (HAS2); 0.79 mM for UDP-N-acetyl-D-glucosamine (HAS1)
Localisation: membrane
Cloning: expression in COS-1 cells and rat 3Y1 fibroblasts

Pummill, P.E.; Achyuthan, A.M.; DeAngelis, P.L. Enzymological characterization of recombinant Xenopus DG42, a vertebrate hyaluronan synthase (1998), J. Biol. Chem., 273, 4976-4981.
Organisms: Xenopus laevis, Xenopus laevis protein DG42
Natural substrates and products: UDP-N-acetyl-D-glucosamine + UDP-D-glucuronate -> [beta-N-acetyl-D-glucosaminyl(1-4)beta-D-glucuronosyl(1-3)]n + UDP [Xenopus laevis, Xenopus laevis protein DG42]
Metals and ions: Mg2+ [Xenopus laevis]
KM: 0.06 mM for UDP-D-glucuronate [Xenopus laevis]; 0.23 mM for UDP-N-acetyl-D-glucosamine [Xenopus laevis]
pH optimum: 7.6-8.1 [Xenopus laevis]
pH range: 7-8.4 [Xenopus laevis]
Cloning: expression in yeast [Xenopus laevis]

Tlapak-Simmons, V.L.; Baggenstoss, B.A.; Clyne, T.; Weigel, P.H. Purification and lipid dependence of the recombinant hyaluronan synthases from Streptococcus pyogenes and Streptococcus equisimilis (1999), J. Biol. Chem., 274, 4239-4245.
Organisms: Streptococcus dysgalactiae subsp. equisimilis, Streptococcus pyogenes
Natural substrates and products: UDP-N-acetyl-D-glucosamine + UDP-D-glucuronate -> [beta-N-acetyl-D-glucosaminyl(1-4)beta-D-glucuronosyl(1-3)]n + UDP [Streptococcus dysgalactiae subsp. equisimilis, Streptococcus pyogenes]
KM: 0.04 mM for UDP-D-glucuronate [Streptococcus pyogenes]; 0.051 mM for UDP-D-glucuronate [Streptococcus dysgalactiae subsp. equisimilis]; 0.06 mM for UDP-N-acetyl-D-glucosamine [Streptococcus dysgalactiae subsp. equisimilis]; 0.149 mM for UDP-N-acetyl-D-glucosamine [Streptococcus pyogenes]
Localisation: membrane [Streptococcus pyogenes]
Molecular weight: 47780 Da (calculation from sequence) [Streptococcus dysgalactiae subsp. equisimilis, Streptococcus pyogenes]
Cloning: expression in Escherichia coli [Streptococcus dysgalactiae subsp. equisimilis, Streptococcus pyogenes]

DeAngelis, P.L. Molecular directionality of polysaccharide polymerization by the Pasteurella multocida hyaluronan synthase (1999), J. Biol. Chem., 274, 26557-26562.
Organisms: Pasteurella multocida
Protein: hyaD (Q7BLV3)
Natural substrates and products: UDP-N-acetyl-D-glucosamine + UDP-D-glucuronate -> [beta-N-acetyl-D-glucosaminyl(1-4)beta-D-glucuronosyl(1-3)]n + UDP
Metals and ions: Mn2+
Cloning: expression in Escherichia coli

Jing, W.; DeAngelis, P.L. Dissection of the two transferase activities of the Pasteurella multocida hyaluronan synthase: two active sites exist in one polypeptide (2000), Glycobiology, 10, 883-889.
Organisms: Pasteurella multocida
Natural substrates and products: UDP-N-acetyl-D-glucosamine + UDP-D-glucuronate -> [beta-N-acetyl-D-glucosaminyl(1-4)beta-D-glucuronosyl(1-3)]n + UDP
KM: 0.14 mM for UDP-D-glucuronate; 0.16 mM for UDP-N-acetyl-D-glucosamine
Variants: D196N (mutants possess UDP-D-glucuronate-transferase activity); D477K (mutants possess UDP-N-acetyl-D-glucosamine-transferase activity)
Cloning: expression in Escherichia coli

Heldermon, C.D.; Tlapak-Simmons, V.L.; Baggenstoss, B.A.; Weigel, P.H. Site-directed mutation of conserved cysteine residues does not inactivate the Streptococcus pyogenes hyaluronan synthase (2001), Glycobiology, 11, 1017-1024.
Organisms: Streptococcus pyogenes
Natural substrates and products: UDP-N-acetyl-D-glucosamine + UDP-D-glucuronate -> [beta-N-acetyl-D-glucosaminyl(1-4)beta-D-glucuronosyl(1-3)]n + UDP
Inhibitors (-): N-ethylmaleimide
Localisation: membrane
Variants: variety of cystein mutatants
Cloning: expression in Escherichia coli

Asplund, T.; Brinck, J.; Suzuki, M.; Briskin, M.J.; Heldin, P. Characterization of hyaluronan synthase from a human glioma cell line (1998), Biochim. Biophys. Acta, 1380, 377-388.
Organisms: Homo sapiens
Natural substrates and products: UDP-N-acetyl-D-glucosamine + UDP-D-glucuronate -> [beta-N-acetyl-D-glucosaminyl(1-4)beta-D-glucuronosyl(1-3)]n + UDP
Source tissue: glioma cell (cell line)
Molecular weight: 66000 Da (gel filtration)
Storage: 4°C, Na-phosphate buffer, 10% glycerol, 96 h, 18%
Purification: partial

Klewes, L.; Prehm, P. Intracellular signal transduction for serum activation of the hyaluronan synthase in eukaryotic cell lines (1994), J. Cell. Physiol., 160, 539-544.
Organisms: Mus musculus
Natural substrates and products: UDP-N-acetyl-D-glucosamine + UDP-D-glucuronate -> [beta-N-acetyl-D-glucosaminyl(1-4)beta-D-glucuronosyl(1-3)]n + UDP
Source tissue: breast adenocarcinoma cell (B6-cell line)
Molecular weight: 52000 Da (SDS-PAGE)

Sayo, T.; Sugiyama, Y.; Takahashi, Y.; Ozawa, N.; Sakai, S.; Ishikawa, O.; Tamura, M.; Inoue, S. Hyaluronan synthase 3 regulates hyaluronan synthesis in cultured human keratinocytes (2002), J. Invest. Dermatol., 118, 43-48.
Organisms: Homo sapiens
Natural substrates and products: UDP-N-acetyl-D-glucosamine + UDP-D-glucuronate -> [beta-N-acetyl-D-glucosaminyl(1-4)beta-D-glucuronosyl(1-3)]n + UDP
Source tissue: keratinocyte

Uchiyama, T.; Sakuta, T.; Kanayama, T. Regulation of hyaluronan synthases in mouse uterine cervix (2005), Biochem. Biophys. Res. Commun., 327, 927-932.
Organisms: Mus musculus
Protein: pregnant mice, 3 isozymes HAS1, HAS2, and HAS3
Natural substrates and products: isozyme expression and regulation by interleukin-1beta, progesterone, and low-molecular-weight hyaluronan in pregnant mouse uterine cervix, overview
Activators (+): progesterone activates the expression of HAS3, low-molecular-weight hyaluronan activates the expression of isozyme HAS1
Inhibitors (-): interleukin-1beta augmented the expression of all 3 isozymes in the uterine cervix of pregnant mice, progesterone inhibited expression of isozymes HAS1 and HAS2
Source tissue: cervical epithelium; cervix; fibroblast (uterine cervical); isozyme expression profile in uterine cervix of pregnant mice; uterus
Names used: HAS

Tlapak-Simmons, V.L.; Baron, C.A.; Weigel, P.H. Characterization of the purified hyaluronan synthase from Streptococcus equisimilis (2004), Biochemistry, 43, 9234-9242.
Organisms: Streptococcus dysgalactiae subsp. equisimilis
Natural substrates and products: UDP-N-acetyl-D-glucosamine + UDP-D-glucuronate -> [beta-N-acetyl-D-glucosaminyl(1-4)beta-D-glucuronosyl(1-3)]n + UDP
Substrates and products: the enzyme is inactive without bound cardiolipins; UDP-N-acetyl-D-glucosamine + UDP-D-glucuronate -> [beta-N-acetyl-D-glucosaminyl(1-4)beta-D-glucuronosyl(1-3)]n + UDP (highly specific for UDP-N-acetyl-D-glucosamine and UDP-D-glucuronate, addition of monosaccharides to the heteropolysaccharide chain consisting of repeated disaccharides up to 25000)
Metals and ions: KCl (activates at 50 mM, slightly more effective than NaCl); Mg2+ (required); NaCl (activates at 50 mM, slightly less effective than KCl)
Activators (+): enzyme is more active in 25 mM phosphate buffer than in 50 mM; tetraoleoyl cardiolipin (highly activating)
Inhibitors (-): ethylene glycol; glycerol; enzyme is more active in 25 mM phosphate buffer than in 50 mM, enzyme is inhibited by increasing viscosity via addition of PEG, glycerol, sucrose or ethylene glycol; PEG (increasing MW increases the inhibitory effect on the enzyme, overview); PEG 20000; sucrose; tetramyristoyl cardiolipin (inactivating); UDP; UDP-Gal; UDP-GalNAc; UDP-GalUA; UDP-Glc; UMP; UTP
Ki: 1.2 mM for sucrose (recombinant enzyme, pH 7.0, 30°C); 3.3 mM for glycerol (recombinant enzyme, pH 7.0, 30°C); 3.5 mM for PEG 20000 (recombinant enzyme, pH 7.0, 30°C); 4.5 mM for ethylene glycol (recombinant enzyme, pH 7.0, 30°C)
KM: recombinant enzyme, kinetics at different pH, thermodynamics
kcat: 120 s-1 for UDP-D-glucuronate (recombinant enzyme, pH 7.0, 30°C)
Localisation: membrane
Subunits: x * 49000, recombinant enzyme, SDS-PAGE
Molecular weight: 49000 Da (x * 49000, recombinant enzyme, SDS-PAGE)
pH optimum: 9-10 (recombinant enzyme, pH-profile)
pH range: 6.5-11.5 (recombinant enzyme, pH-profile)
Temperature optimum: 30 °C (assay at)
pH stability: 5.5 (1 h, at 30°C, loss of 74-90% activity); 11.5 (1 h, at 30°C, loss of 40-50% activity)
Thermal stability: the enzyme is temperature labile, but is stabilized by substrate and cardiolipin
Stability: substrate and cardiolipin stabilize the enzyme
Cloning: expression in Escherichia coli
Purification: recombinant enzyme from membranes of Escherichia coli, to homogeneity
Names used: HAS

Jing, W.; DeAngelis, P.L. Analysis of the two active sites of the hyaluronan synthase and the chondroitin synthase of Pasteurella multocida (2003), Glycobiology, 13, 661-671.
Organisms: Pasteurella multocida, Pasteurella multocida type A
Protein: type A [Pasteurella multocida, Pasteurella multocida type A]
Reaction and mechanism: UDP-N-acetyl-alpha-D-glucosamine + beta-D-glucuronosyl-(1->3)-N-acetyl-beta-D-glucosaminyl-(1->4)-[nascent hyaluronan] = UDP + N-acetyl-beta-D-glucosaminyl-(1->4)-beta-D-glucuronosyl-(1->3)-N-acetyl-beta-D-glucosaminyl-(1->4)-[nascent hyaluronan] (2 active sites, the 2 DXD motifs of the transferase sites in the C-terminus, residues 686-703, are essential for activity) [Pasteurella multocida]
Natural substrates and products: the produced hyaluronan capsule enhances infection [Pasteurella multocida, Pasteurella multocida type A]
Substrates and products: substrate specificity, the GlcNAc-transferase, but not the GlcUA-transferase activity depends on the WGGED motif, overview [Pasteurella multocida, Pasteurella multocida type A]; UDP-N-acetyl-D-glucosamine + UDP-D-glucuronate -> [beta-N-acetyl-D-glucosaminyl(1-4)beta-D-glucuronosyl(1-3)]n + UDP (formation of linear hyaluronan polymers composed of alternating beta3-N-acetylglucosamine-beta4-glucuronic acid; product: the product chain length can grow at the reducing end up to 40000 monosaccharides with a MW of over 8 million Da before it is released by the class I enzyme) [Pasteurella multocida, Pasteurella multocida type A]
Metals and ions: Co2+ (18% and 39% of the wild-type GlcUA-transferase and GlcNAc-transferase activity with Mn2+, respectively, 0.2 mM) [Pasteurella multocida]; Mg2+ (66% and 77% of the wild-type GlcUA-transferase and GlcNAc-transferase activity with Mn2+, respectively, 0.2 mM) [Pasteurella multocida]; Mn2+ (absolutely required, best metal cofactor, 0.2 mM) [Pasteurella multocida]; metal requirements of mutant enzymes, overview [Pasteurella multocida]
KM: kinetics, wild-type and mutant enzymes [Pasteurella multocida]
Variants: D247E (site-directed mutagenesis, mutant possesses only GlcUA-transferase activity) [Pasteurella multocida]; D247K (site-directed mutagenesis, mutant possesses only GlcUA-transferase activity) [Pasteurella multocida]; D247N (site-directed mutagenesis, mutant possesses only GlcUA-transferase activity) [Pasteurella multocida]; D249E (site-directed mutagenesis, mutant possesses only GlcUA-transferase activity) [Pasteurella multocida]; D249K (site-directed mutagenesis, mutant possesses only GlcUA-transferase activity) [Pasteurella multocida]; D249N (site-directed mutagenesis, mutant possesses only GlcUA-transferase activity) [Pasteurella multocida]; D370E (site-directed mutagenesis, mutant possesses GlcUA-transferase activity, and very low hyaluronan synthase activity) [Pasteurella multocida]; D370K (site-directed mutagenesis, mutant possesses GlcUA-transferase activity, and very low GlcNAc-transferase activity) [Pasteurella multocida]; D370N (site-directed mutagenesis, mutant possesses GlcUA-transferase activity, and very low GlcNAc-transferase activity) [Pasteurella multocida]; D527E (site-directed mutagenesis, mutant possesses only GlcNAc-transferase activity) [Pasteurella multocida]; D527K (site-directed mutagenesis, mutant possesses only GlcNAc-transferase activity) [Pasteurella multocida]; D527N (site-directed mutagenesis, mutant possesses only GlcNAc-transferase activity) [Pasteurella multocida]; D529E (site-directed mutagenesis, mutant possesses GlcNAc-transferase activity, and low hyaluronan synthase activity) [Pasteurella multocida]; D529K (site-directed mutagenesis, mutant possesses GlcNAc-transferase activity, and very low hyaluronan synthase activity) [Pasteurella multocida]; D529N (site-directed mutagenesis, mutant possesses only GlcNAc-transferase activity) [Pasteurella multocida]; E369D (site-directed mutagenesis, mutant possesses GlcUA-transferase activity, and very low GlcNAc-transferase activity) [Pasteurella multocida]; E369H (site-directed mutagenesis, mutant possesses GlcUA-transferase activity, and very low GlcNAc-transferase activity) [Pasteurella multocida]; E369Q (site-directed mutagenesis, mutant possesses GlcUA-transferase activity, and very low GlcNAc-transferase activity) [Pasteurella multocida]; activity rescue of mutants with high substrate concentrations, overview, deletion of residues 1-117 does not affect polymerization activity, construction of different chimeric mutant enzymes comprising residues from Pasteurella multocida type A enzyme and residues of a Pasteurella multocida type F chondroitin synthase, producing an unsulfated chondroitin capsule, the chimeric mutants show different percentages of hyaluronan and chondroitin synthase ativities, overview [Pasteurella multocida]
Temperature optimum: 30 °C (assay at) [Pasteurella multocida]
Cloning: expression of wild-type and mutants enzymes in Escherichia coli [Pasteurella multocida]
Names used: HA synthase [Pasteurella multocida]; HAS [Pasteurella multocida]

Kumari, K.; Weigel, P.H. Identification of a membrane-localized cysteine cluster near the substrate-binding sites of the Streptococcus equisimilis hyaluronan synthase (2005), Glycobiology, 15, 529-539.
Organisms: Streptococcus dysgalactiae subsp. equisimilis
Protein: class I enzyme
Reaction and mechanism: UDP-N-acetyl-alpha-D-glucosamine + beta-D-glucuronosyl-(1->3)-N-acetyl-beta-D-glucosaminyl-(1->4)-[nascent hyaluronan] = UDP + N-acetyl-beta-D-glucosaminyl-(1->4)-beta-D-glucuronosyl-(1->3)-N-acetyl-beta-D-glucosaminyl-(1->4)-[nascent hyaluronan] (catalytically relevant Cys226 and Cys262 are located near the UDP-binding site and might be cross-linked, structural and functional role of cysteine residues, overview)
Natural substrates and products: UDP-N-acetyl-D-glucosamine + UDP-D-glucuronate -> [beta-N-acetyl-D-glucosaminyl(1-4)beta-D-glucuronosyl(1-3)]n + UDP
Substrates and products: UDP-N-acetyl-D-glucosamine + UDP-D-glucuronate -> [beta-N-acetyl-D-glucosaminyl(1-4)beta-D-glucuronosyl(1-3)]n + UDP (addition of monosaccharides to the linear heteropolysaccharide chain composed of repeating disaccharides)
Inhibitors (-): N-ethylmaleimide (reacts with the Cys residues C226, C262, and C281, but not with C367, binding of substrates UDP-N-acetyl-D-glucosamine, UDP-D-glucuronate, or of product UDP protects the enzyme from inhibition by NEM, level of inhibition of wild-type and mutant enzymes, overview); sodium arsenite (inhibition of wild-type and mutant enzymes, no inhibition of C262 deletion mutant, overview)
Localisation: cell membrane (bound, enzyme possesses a cysteine cluster localized at the inner surface of the cell membrane near the substrate/product-binding sites)
Variants: C226A (site-directed mutagenesis, increased sensitivity to inhibition by NEM); C226A/C262A (site-directed mutagenesis, slightly increased sensitivity to inhibition by NEM, and reduced sensitivity to inhibition by sodium arsenite compared to the wild-type enzyme); C226A/C281A (site-directed mutagenesis, reduced sensitivity to inhibition by NEM, and highly reduced sensitivity to inhibition by sodium arsenite compared to the wild-type enzyme); C226A/C367A (site-directed mutagenesis, reduced sensitivity to inhibition by NEM, and slightly increased sensitivity to inhibition by sodium arsenite compared to the wild-type); C226S (site-directed mutagenesis, reduced sensitivity to inhibition by NEM); C262A (site-directed mutagenesis, increased sensitivity to inhibition by NEM); C262A/C281A (site-directed mutagenesis, reduced sensitivity to inhibition by NEM, and highly reduced sensitivity to inhibition by sodium arsenite compared to the wild-type enzyme); C262A/C367A (site-directed mutagenesis, increased sensitivity to inhibition by NEM, and highly reduced sensitivity to inhibition by sodium arsenite compared to the wild-type enzyme); C262S (site-directed mutagenesis, increased sensitivity to inhibition by NEM); C281A (site-directed mutagenesis, highly reduced sensitivity to inhibition by NEM); C281A/C367A (site-directed mutagenesis, reduced sensitivity to inhibition by NEM, and highly reduced sensitivity to inhibition by sodium arsenite compared to the wild-type enzyme); C281S (site-directed mutagenesis, increased sensitivity to inhibition by NEM); C367A (site-directed mutagenesis, unaltered inhibition by NEM compared to the wild-type enzyme); C367S (site-directed mutagenesis, unaltered inhibition by NEM compared to the wild-type enzyme); construction of cysteine-deletion mutants deleting either C226, C262, C281, or C367, the mutants are less sensitive or not sensisitive to sodium arsenite inhibition, overview
Subunits: the membrane-bound enzyme possesses a membrane-localized cysteine cluster near the substrate-binding sites
pH optimum: 7 (assay at)
Temperature optimum: 37 °C (assay at)
Cloning: expression of His-tagged wild-type and mutant enzymes in Escherichia coli
Purification: recombinant His-tagged wild-type and mutant enzymes from Escherichia coli by nickel affinity chromatography
Names used: HAS; the enzyme belongs to the class I hyaluronan synthases

Itano, N.; Kimata, K. Mammalian hyaluronan synthases (2002), IUBMB Life, 54, 195-199.
Organisms: Homo sapiens, Mus musculus
Protein: 3 isozymes HAS1, HAS2, and HAS3 encoded by genes HAS1, HAS2, and HAS3 [Homo sapiens, Mus musculus]
Natural substrates and products: regulation mechanism of hyaluronan biosynthesis, stimulation of cells by cytokines effects the different expression patterns of the isoforms, especially during embryonic development, the isozymes have different roles in hyaluronan biosynthesis [Homo sapiens]; regulation mechanism of hyaluronan biosynthesis, stimulation of cells by cytokines effects the different expression patterns of the isoforms, especially during embryonic development, the isozymes have different roles in hyaluronan biosynthesis, isozymes exhibit different functions in tumor growth, progression, and determination of malignancy [Mus musculus]
Substrates and products: the isozymes form products of different size, HA synthesis modeling, active site and substrate binding site are located on the big cytoplasmic loop [Mus musculus, Homo sapiens]
Localisation: plasma membrane [Mus musculus, Homo sapiens]
Variants: site-directed mutagenesis of residues of the cytoplasmic loop of isozyme HAS1 for determining the residues required for glycosyltransferase activity [Mus musculus]
Subunits: determination of isozyme structures with 7 putative transmembrane regions, 2 thereof at the N-terminus and 5 at the C-terminus, and a big cytoplasmic loop harboring the active site and the substrate binding site [Mus musculus]; determination of isozyme structures with 7 putative transmembrane regions, thereof 2 at the N-terminus and 5 at the C-terminus, and a big cytoplasmic loop harboring the active site and the substrate binding site [Homo sapiens]
Cloning: DNA and amino acid sequence determination and analysis, chromosome mapping of isozymes HAS1-3, genetic organization [Homo sapiens]
Purification: recombinant isozymes by immunoaffinity chromatography [Mus musculus, Homo sapiens]
Names used: HA synthase [Mus musculus, Homo sapiens]; HAS [Mus musculus, Homo sapiens]

Weigel, P.H. Functional characteristics and catalytic mechanisms of the bacterial hyaluronan synthases (2002), IUBMB Life, 54, 201-211.
Organisms: Pasteurella multocida, Streptococcus pyogenes
Protein: avian pathogen, class II enzyme [Pasteurella multocida]; human pathogen, single gene hasA in the has operon, class I enzyme [Streptococcus pyogenes]
Reaction and mechanism: UDP-N-acetyl-alpha-D-glucosamine + beta-D-glucuronosyl-(1->3)-N-acetyl-beta-D-glucosaminyl-(1->4)-[nascent hyaluronan] = UDP + N-acetyl-beta-D-glucosaminyl-(1->4)-beta-D-glucuronosyl-(1->3)-N-acetyl-beta-D-glucosaminyl-(1->4)-[nascent hyaluronan] (catalytic mechanism) [Pasteurella multocida]; UDP-N-acetyl-alpha-D-glucosamine + beta-D-glucuronosyl-(1->3)-N-acetyl-beta-D-glucosaminyl-(1->4)-[nascent hyaluronan] = UDP + N-acetyl-beta-D-glucosaminyl-(1->4)-beta-D-glucuronosyl-(1->3)-N-acetyl-beta-D-glucosaminyl-(1->4)-[nascent hyaluronan] (catalytic mechanism, no covalent intermediates) [Streptococcus pyogenes]
Natural substrates and products: enzyme is responsible for hyaluronan biosynthesis, the hyaluronan capsule is an important, but not the only, virulence factor, physiological role of the enzyme [Streptococcus pyogenes, Pasteurella multocida]
Substrates and products: enzyme acts processive, the enzyme is active as a complex with cardiolipin, a bacterial membrane lipid [Streptococcus pyogenes]; enzyme is not processive, enzyme requires other proteins for hyaluronan translocation [Pasteurella multocida]; UDP-D-glucosamine + UDP-D-glucuronate -> [beta-D-glucosaminyl(1-4)beta-D-glucuronosyl(1-3)]n + UDP [Streptococcus pyogenes]; UDP-N-acetyl-D-glucosamine + UDP-D-glucuronate -> [beta-N-acetyl-D-glucosaminyl(1-4)beta-D-glucuronosyl(1-3)]n + UDP (addition of monosaccharides to the reducing end of the acceptor substrate, no binding and activity with exogenously added hyaluronan chains; product: the product chain length can grow at the reducing end up to 40000 monosaccharides with a MW of over 8 million Da before it is released by the class I enzyme) [Streptococcus pyogenes]; UDP-N-acetyl-D-glucosamine + UDP-D-glucuronate -> [beta-N-acetyl-D-glucosaminyl(1-4)beta-D-glucuronosyl(1-3)]n + UDP (chains growth at the non-reducing end, which is terminated by lack of substrate with a non-reducing end, active with exogenously added acceptors substrates) [Pasteurella multocida]
Metals and ions: Mg2+ (required) [Streptococcus pyogenes]; Mg2+ (required by class II enzyme) [Pasteurella multocida]
Activators (+): cardiolipin (required for full activity, activates up to 10fold, 14-18 molecules of cardiolipin are bound to one molecule of enzyme) [Streptococcus pyogenes]
Localisation: cell membrane (most parts of the enzyme, except the transmembrane region, are cytoplasmic including the active site) [Streptococcus pyogenes]; probably cytoplasm or periplasm [Pasteurella multocida]
Subunits: monomer (1 * 48000, without cardiolipin, radiation inactivation analysis) [Streptococcus pyogenes]; enzyme topology and organization, overview [Streptococcus pyogenes]; predicted enzyme topology and organization, overview [Pasteurella multocida]
Molecular weight: 48000 Da (1 * 48000, without cardiolipin, radiation inactivation analysis) [Streptococcus pyogenes]
Cloning: expression as a soluble active protein comprising residues 1-703 [Pasteurella multocida]; overexpression in Escherichia coli, enzyme cannot be expressed as a soluble active protein [Streptococcus pyogenes]
Purification: recombinant enzyme from Escherichia coli, native enzyme to homogeneity [Streptococcus pyogenes]
Names used: HA synthase [Streptococcus pyogenes, Pasteurella multocida]; the enzyme of Pasteurella multocida belongs to the group of class II hyaluronan synthases [Pasteurella multocida]; the enzyme of Streptococcus pyogenes belongs to the group of class I hyaluronan synthases [Streptococcus pyogenes]

Kumari, K.; Tlapak-Simmons, V.L.; Baggenstoss, B.A.; Weigel, P.H. The streptococcal hyaluronan synthases are inhibited by sulfhydryl-modifying reagents, but conserved cysteine residues are not essential for enzyme function (2002), J. Biol. Chem., 277, 13943-13951.
Organisms: Streptococcus dysgalactiae subsp. equisimilis, Streptococcus pyogenes
Protein: hasA (Q5X9A9) [Streptococcus pyogenes]
Natural substrates and products: UDP-N-acetyl-D-glucosamine + UDP-D-glucuronate -> [beta-N-acetyl-D-glucosaminyl(1-4)beta-D-glucuronosyl(1-3)]n + UDP (biosynthesis of hyaluronan) [Streptococcus dysgalactiae subsp. equisimilis, Streptococcus pyogenes]
Substrates and products: conserved cysteine residues are not essential for enzyme function [Streptococcus dysgalactiae subsp. equisimilis, Streptococcus pyogenes]; UDP-N-acetyl-D-glucosamine + UDP-D-glucuronate -> [beta-N-acetyl-D-glucosaminyl(1-4)beta-D-glucuronosyl(1-3)]n + UDP [Streptococcus dysgalactiae subsp. equisimilis, Streptococcus pyogenes]
Inhibitors (-): DTNB (52% inhibition at 0.5 mM) [Streptococcus dysgalactiae subsp. equisimilis, Streptococcus pyogenes]; iodoacetamide (15% inhibition at 5 mM, biphasic inhibition) [Streptococcus dysgalactiae subsp. equisimilis]; iodoacetamide (13% inhibition at 5 mM, biphasic inhibition) [Streptococcus pyogenes]; methylmethanethiosulfonate (93% reduced activity at 0.05 mM) [Streptococcus dysgalactiae subsp. equisimilis]; methylmethanethiosulfonate (89% reduced activity at 0.05 mM) [Streptococcus pyogenes]; N-ethylmaleimide (biphasic inhibition, about 50% reduced reaction velocity, unaltered Km-value, 70% inhibition at 5 mM) [Streptococcus dysgalactiae subsp. equisimilis]; N-ethylmaleimide (60% inhibition at 5 mM, biphasic inhibition) [Streptococcus pyogenes]; sodium arsenite (40% inhibition at 10 mM) [Streptococcus dysgalactiae subsp. equisimilis]; sodium arsenite (46% inhibition at 10 mM) [Streptococcus pyogenes]; sulfhydryl reagents (enzyme is inhibited by sulfhydryl-modifying reagents, inhibition mode and mechanism) [Streptococcus dysgalactiae subsp. equisimilis, Streptococcus pyogenes]
KM: kinetics, kinetic analysis of Cys-deletion mutants, overview [Streptococcus dysgalactiae subsp. equisimilis]; 0.04 mM for UDP-D-glucuronate (pH 7.0, 30°C, recombinant mutant C281A) [Streptococcus dysgalactiae subsp. equisimilis]; 0.044 mM for UDP-D-glucuronate (pH 7.0, 30°C, recombinant mutant C226S) [Streptococcus dysgalactiae subsp. equisimilis]; 0.053 mM for UDP-N-acetyl-D-glucosamine (pH 7.0, 30°C, recombinant mutant C226A/C281A) [Streptococcus dysgalactiae subsp. equisimilis]; 0.056 mM for UDP-D-glucuronate (pH 7.0, 30°C, recombinant mutant C281S) [Streptococcus dysgalactiae subsp. equisimilis]; 0.065 mM for UDP-N-acetyl-D-glucosamine (pH 7.0, 30°C, recombinant mutant C281A/C367A) [Streptococcus dysgalactiae subsp. equisimilis]; 0.074 mM for UDP-N-acetyl-D-glucosamine (pH 7.0, 30°C, recombinant wild-type enzyme) [Streptococcus dysgalactiae subsp. equisimilis]; 0.077 mM for UDP-D-glucuronate (pH 7.0, 30°C, recombinant wild-type enzyme) [Streptococcus dysgalactiae subsp. equisimilis]; 0.079 mM for UDP-N-acetyl-D-glucosamine (pH 7.0, 30°C, recombinant mutant C226A/C367A) [Streptococcus dysgalactiae subsp. equisimilis]; 0.079 mM for UDP-D-glucuronate (pH 7.0, 30°C, recombinant mutant C367S) [Streptococcus dysgalactiae subsp. equisimilis]; 0.085 mM for UDP-D-glucuronate (pH 7.0, 30°C, recombinant mutant C367A) [Streptococcus dysgalactiae subsp. equisimilis]; 0.088 mM for UDP-D-glucuronate (pH 7.0, 30°C, recombinant mutant C226A) [Streptococcus dysgalactiae subsp. equisimilis]; 0.09 mM for UDP-N-acetyl-D-glucosamine (pH 7.0, 30°C, recombinant mutant C367A) [Streptococcus dysgalactiae subsp. equisimilis]; 0.091 mM for UDP-N-acetyl-D-glucosamine (pH 7.0, 30°C, recombinant mutant C367S) [Streptococcus dysgalactiae subsp. equisimilis]; 0.096 mM for UDP-D-glucuronate (pH 7.0, 30°C, recombinant mutant C262S) [Streptococcus dysgalactiae subsp. equisimilis]; 0.098 mM for UDP-N-acetyl-D-glucosamine (pH 7.0, 30°C, recombinant mutant C281S) [Streptococcus dysgalactiae subsp. equisimilis]; 0.113 mM for UDP-N-acetyl-D-glucosamine (pH 7.0, 30°C, recombinant mutant C262A/C281A) [Streptococcus dysgalactiae subsp. equisimilis]; 0.121 mM for UDP-N-acetyl-D-glucosamine (pH 7.0, 30°C, recombinant mutant C262A/C367A) [Streptococcus dysgalactiae subsp. equisimilis]; 0.13 mM for UDP-N-acetyl-D-glucosamine (pH 7.0, 30°C, recombinant mutant C281A) [Streptococcus dysgalactiae subsp. equisimilis]; 0.134 mM for UDP-N-acetyl-D-glucosamine (pH 7.0, 30°C, recombinant mutant C226A/C262A) [Streptococcus dysgalactiae subsp. equisimilis]; 0.146 mM for UDP-D-glucuronate (pH 7.0, 30°C, recombinant mutant C262A) [Streptococcus dysgalactiae subsp. equisimilis]; 0.153 mM for UDP-N-acetyl-D-glucosamine (pH 7.0, 30°C, recombinant mutant C262S) [Streptococcus dysgalactiae subsp. equisimilis]; 0.154 mM for UDP-N-acetyl-D-glucosamine (pH 7.0, 30°C, recombinant mutant C226A) [Streptococcus dysgalactiae subsp. equisimilis]; 0.186 mM for UDP-N-acetyl-D-glucosamine (pH 7.0, 30°C, recombinant mutant C262A) [Streptococcus dysgalactiae subsp. equisimilis]; 0.232 mM for UDP-N-acetyl-D-glucosamine (pH 7.0, 30°C, recombinant mutant C226S) [Streptococcus dysgalactiae subsp. equisimilis]
Localisation: membrane (bound) [Streptococcus dysgalactiae subsp. equisimilis, Streptococcus pyogenes]
Variants: C226A (site-directed mutagenesis, 24% remaining activity and altered kinetic constants compared to the wild-type enzyme) [Streptococcus dysgalactiae subsp. equisimilis]; C226A/C262A (site-directed mutagenesis, 3.2% remaining activity and altered kinetic constants compared to the wild-type enzyme) [Streptococcus dysgalactiae subsp. equisimilis]; C226A/C262A/C367A (site-directed mutagenesis, 1.4% remaining activity and altered kinetic constants compared to the wild-type enzyme) [Streptococcus dysgalactiae subsp. equisimilis]; C226A/C281A (site-directed mutagenesis, reduced reaction velocity and altered Km values compared to the wild-type enzyme) [Streptococcus dysgalactiae subsp. equisimilis]; C226A/C367A (site-directed mutagenesis, reduced reaction velocity and altered Km values compared to the wild-type enzyme) [Streptococcus dysgalactiae subsp. equisimilis]; C226S (site-directed mutagenesis, highly reduced reaction velocity and altered Km values compared to the wild-type enzyme) [Streptococcus dysgalactiae subsp. equisimilis]; C262A (site-directed mutagenesis, reduced reaction velocity and increased Km values compared to the wild-type enzyme) [Streptococcus dysgalactiae subsp. equisimilis]; C262A/C281A (site-directed mutagenesis, reduced reaction velocity and altered Km values compared to the wild-type enzyme) [Streptococcus dysgalactiae subsp. equisimilis]; C262A/C367A (site-directed mutagenesis, reduced reaction velocity and altered Km values compared to the wild-type enzyme) [Streptococcus dysgalactiae subsp. equisimilis]; C262S (site-directed mutagenesis, reduced reaction velocity and increased Km values compared to the wild-type enzyme) [Streptococcus dysgalactiae subsp. equisimilis]; C281A (site-directed mutagenesis, reduced reaction velocity and altered Km values compared to the wild-type enzyme) [Streptococcus dysgalactiae subsp. equisimilis]; C281A/C367A (site-directed mutagenesis, reduced reaction velocity and altered Km values compared to the wild-type enzyme) [Streptococcus dysgalactiae subsp. equisimilis]; C281S (site-directed mutagenesis, reduced reaction velocity and altered Km values compared to the wild-type enzyme) [Streptococcus dysgalactiae subsp. equisimilis]; C367A (site-directed mutagenesis, increased reaction velocity and Km values compared to the wild-type enzyme) [Streptococcus dysgalactiae subsp. equisimilis]; C367S (site-directed mutagenesis, kinetics similar to the wild-type enzyme) [Streptococcus dysgalactiae subsp. equisimilis]; construction and kinetic analysis of Cys-deletion mutants, overview [Streptococcus dysgalactiae subsp. equisimilis]
pH optimum: 7 (assay at) [Streptococcus dysgalactiae subsp. equisimilis]
Temperature optimum: 30-37 °C (assay at) [Streptococcus dysgalactiae subsp. equisimilis]
Cloning: expression of wild-type and mutant enzymes as His-tagged proteins in Escherichia coli [Streptococcus dysgalactiae subsp. equisimilis]
Purification: recombinant His-tagged wild-type and mutant enzymes from Escherichia coli [Streptococcus dysgalactiae subsp. equisimilis]
Names used: HAS [Streptococcus dysgalactiae subsp. equisimilis, Streptococcus pyogenes]; the enzyme belongs to the group of class I hyaluronan synthases [Streptococcus dysgalactiae subsp. equisimilis, Streptococcus pyogenes]